Pathogenic Role of the Sphingosine 1-Phosphate (S1P) Pathway in Common Gynecologic Disorders (GDs): A Possible Novel Therapeutic Target
Pathogenic Role of the Sphingosine 1-Phosphate (S1P) Pathway in Common Gynecologic Disorders (GDs): A Possible Novel Therapeutic Target. Alice Di Paolo, et al. Int J Mol Sci. 2022 Nov;23(21):13538. PMC9658294, F1

Major signaling pathways and functions of S1P. S1P can act intracellularly to induce either apoptosis or proliferation. S1P can also be exported and can bind S1P receptors in autocrine or paracrine ways. In the circulation, S1P is transported bound to albumin and/or HDL S1P regulates many normal and pathophysiological processes.
